MNXR197500: reaction in the MetaNetX namespace

Reaction: bis(molybdenum cofactor) (MNXM1101269) + H2O (WATER) = Mo-molybdopterin (MNXM1104368) + Molybdopterin (MNXM1365591)
Not balanced or not checked.

The same reaction in each source database:
- ModelSEED rxn41683: H+ + Molybdopterin + Molybdoenzyme molybdenum cofactor = H2O + bis(molybdenum cofactor)
